Pathway figure: Therapeutic targeting of NOTCH1 signaling in T-ALL
Paper: Therapeutic targeting of NOTCH1 signaling in T-ALL. Teresa Palomero, et al. Clin Lymphoma Myeloma. ;9(Suppl 3):S205. PMC2814179, FIGURE 1
Candidate Homo sapiens genes, from OCR of the figure and alias matching: NOTCH1, ADAM10, MAML1

Caption: The NOTCH1 receptor is activated upon interaction with Delta-like and Jagged ligands expressed the surface of a neighbor cell. This ligand-receptor interaction results in a conformational change in the LNR repeats of NOTCH1 and the dissociation of the two subunits of the HD domain, which is followed by cleavage of the receptor, first by an ADAM metalloprotease (S2 cleavage) and subsequently by the γ-secretase complex (S3 cleavage). This latter proteolytic processing releases the intracellular domains of NOTCH1 (ICN1) from the membrane. ICN1 interacts with DNA via the CSL DNA binding protein and recruits the MAML1 coactivator to activate the expression of NOTCH1 target genes.
